ASPA (Homo sapiens): relations recorded in HumanCyc
Pathway Commons derived these pairs by rule from the database's reactions. Any PMIDs belong to those reactions, and may not test the pair.

ASPA catalyses a step that precedes the step catalysed by ADSS1 [PMID 1592113, 15786719, 16669630, 17027983, 17194761, 18280251]; ADSS2 [PMID 1592113, 2004783, 15786719, 16669630, 17027983, 17194761 and 1 more]; ASNS [PMID 2564390, 16669630, 17027983, 17194761, 18280251]; ASPDH [PMID 17194761, 18280251]; ASS1 [PMID 518841, 6766737, 16669630, 17027983, 17194761, 17496144 and 4 more]; CAD [PMID 19472, 2995985, 4684686, 8619816, 16669630, 17027983 and 2 more]; DARS1 [PMID 8449960, 16669630, 17027983, 17194761, 18280251]; DARS2 [PMID 17194761, 18280251]; GOT1 [PMID 2241899, 7460273, 16669630, 17027983, 17194761, 18280251 and 1 more]; GOT1L1 [PMID 17194761, 18280251]; PAICS [PMID 2183217, 2253271, 16669630, 17027983, 17194761, 17224163 and 2 more].
ASPA controls consumption of N-acyl-L-aspartate(2-) [PMID 17194761, 18280251].
ASPA controls production of L-aspartate(1-) [PMID 16669630, 17027983, 17194761, 18280251]; carboxylic acid anion [PMID 17194761, 18280251].